sncgb (ZFIN:ZDB-GENE-050522-235)
GO-CAM causal activity model. Organism: Danio rerio.

Annotated activities:
- sncgb acts causally upstream of or within dopaminergic neuron differentiation [genetic interaction: PMID 22128150]
- sncgb acts causally upstream of or within larval locomotory behavior [mutant phenotype: PMID 22128150]